Reaction: NADH (MNXM10) + L-glyceric acid (MNXM147340) + H(+) (MNXM1) = L-glyceraldehyde (MNXM7478) + NAD(+) (MNXM8) + H2O (WATER)
Mass and charge balanced.
Compounds:
- NADH (MNXM10; chebi:57945), C21H27N7O14P2, charge -2, SMILES NC(=O)C1=CN([C@@H]2O[C@H](COP(=O)([O-])OP(=O)([O-])OC[C@H]3O[C@@H](N4C=NC5=C4N=CN=C5N)[C@H](O)[C@@H]3O)[C@@H](O)[C@H]2O)C=CC1
- L-glyceric acid (MNXM147340; chebi:74324), C3H6O4, charge 0, SMILES O=C(O)[C@@H](O)CO
- H(+) (MNXM1; mnx:PROTON), H, charge 1, SMILES [H+]
- L-glyceraldehyde (MNXM7478; chebi:27975), C3H6O3, charge 0, SMILES O=C[C@@H](O)CO
- NAD(+) (MNXM8; chebi:57540), C21H26N7O14P2, charge -1, SMILES NC(=O)C1=CC=C[N+]([C@@H]2O[C@H](COP(=O)([O-])OP(=O)([O-])OC[C@H]3O[C@@H](N4C=NC5=C4N=CN=C5N)[C@H](O)[C@@H]3O)[C@@H](O)[C@H]2O)=C1
- H2O (WATER; mnx:WATER), H2O, charge 0, SMILES [H]O[H]

The same reaction in each source database:
- SABIO-RK: NAD+ + H2O + L-Glyceraldehyde = NADH + H+ + L-Glycerate

Names: lactaldehyde dehydrogenase; aldehyde dehydrogenase (NAD(+))
EC numbers: 1.2.1.22 (lactaldehyde dehydrogenase); 1.2.1.3 (aldehyde dehydrogenase (NAD(+)))
Source identifiers: SABIO-RK 10876
MetaNetX MNXR130119
